Organism: Homo sapiens

Ligands in cell-cell communication lists:
1. Adenosine: listed by MEBOCOST; metabolite transporter
2. Cytidine: listed by MEBOCOST; metabolite transporter
3. Ethanol: listed by MetaLinksDB; metabolite inhibition; score 975
4. Guanosine: listed by MEBOCOST; metabolite transporter
5. Inosine: listed by MEBOCOST; metabolite transporter
6. Thymidine: listed by MEBOCOST; metabolite transporter
7. Uridine: listed by MEBOCOST; metabolite transporter

Receptor: SLC29A1
Protein name: Equilibrative nucleoside transporter 1